An enzyme

Reaction:
  (E,E)-piperoyl-CoA + piperidine = CoA + N-[(E,E)-piperoyl]-piperidine

Reactions in KEGG:
  (E,E)-Piperoyl-CoA + Piperidine <=> CoA + Piperine (R03994)

Substrates:
  (E,E)-piperoyl-CoA; piperidine

Products:
  CoA; N-[(E,E)-piperoyl]-piperidine

Pathways:
  Tropane, piperidine and pyridine alkaloid biosynthesis (map00960)

Name of this enzyme: piperidine N-piperoyltransferase
EC 2.3.1.145
Class: Transferases > Acyltransferases > Transferring groups other than aminoacyl groups
Systematic name: (E,E)-piperoyl-CoA:piperidine N-piperoyltransferase
Also called: piperidine piperoyltransferase; piperoyl-CoA:piperidine N-piperoyltransferase

Comment:
  Pyrrolidine and 3-pyrroline can also act as acceptors, but more slowly.

Orthologs:
  piperidine N-piperoyltransferase (PS, K28805)

History:
  EC 2.3.1.145 created 1992

References:
  Geisler JG and Gross GG. The biosynthesis of piperine in Piper nigrum. Phytochemistry 29:489-492 (1990)
